MFS transporter, ACDE family, multidrug resistance protein
KEGG ortholog K08221
Symbol: yitG, ymfD, yfmO

[Functional classification]
  KEGG Orthology (KO) > Brite Hierarchies > Protein families: signaling and cellular processes > Transporters
  Transporters > Major facilitator superfamily (MFS) > Drug transporters > Putative aromatic compound/drug exporter (ACDE) family

[Genes in model organisms]
  Bacillus subtilis subsp. subtilis 168: yfmO, yitG, ymfD

[Cross-references]
  COG: COG2814
  TC: 2.A.1.32

[References]
  Turner MS and Helmann JD. Mutations in multidrug efflux homologs, sugar isomerases, and antimicrobial biosynthesis genes differentially elevate activity of the sigma(X) and sigma(W) factors in Bacillus subtilis. J Bacteriol 182:5202-10 (2000) doi:10.1128/JB.182.18.5202-5210.2000
  Miethke M et al. The major facilitator superfamily-type transporter YmfE and the multidrug-efflux activator Mta mediate bacillibactin secretion in Bacillus subtilis. J Bacteriol 190:5143-52 (2008) doi:10.1128/JB.00464-08
  Gaballa A et al. Two MerR homologues that affect copper induction of the Bacillus subtilis copZA operon. Microbiology 149:3413-21 (2003) doi:10.1099/mic.0.26225-0
